MetaCyc pathway: pyochelin biosynthesis

14 reactions in ModelSEED biochemistry, ordered through shared intermediates.

1. rxn21406 | RXN-11113.c | ATP + H+ + SALC <=> PPi + salicylate-adenylate
2. rxn47190 | unnamed reaction | salicylate-adenylate + PchE <=> AMP + H+
3. rxn21408 | RXN-11115.c | ATP + H+ + L-Cysteine => PPi + cysteine-AMP
4. rxn21410 | RXN-11117.c | cysteine-AMP + PchF <=> AMP + H+ + CPD-12087
5. rxn21412 | RXN-11120.c | CPD-12087 + CPD-12088 <=> H2O + H+ + CPD-12089 + PchE
6. rxn21413 | RXN-11121.c | NADPH + H+ + CPD-12089 <=> NADP + CPD-12090
7. rxn21414 | RXN-11122.c | S-Adenosyl-L-methionine + CPD-12090 <=> S-Adenosyl-homocysteine + H+ + CPD-12091
8. rxn21415 | RXN-11123.c | H2O + CPD-12091 <=> H+ + Pyochelin + PchF
9. rxn44032 | unnamed reaction | cysteine-AMP + PchF <=> AMP + H+
10. rxn21411 | RXN-11118.c | CPD-12086 <=> H2O + H+ + CPD-12088
11. rxn47725 | unnamed reaction | Salicyl-L-cysteinyl-PchE <=> H2O + CPD-12088
12. rxn21416 | RXN-11125.c | cysteine-AMP + PchE <=> AMP + H+ + CPD-12092
13. rxn46457 | unnamed reaction | cysteine-AMP + PchE <=> AMP + H+
14. rxn46592 | unnamed reaction | CPD-12087 + Salicyl-PchE <=> H+ + PchE

Classes: Siderophore Biosynthesis; Secondary Metabolite Biosynthesis